Organism: Homo sapiens

Receptors in cell-cell communication lists:
1. NR1I2 (Nuclear receptor subfamily 1 group I member 2): listed by MetaLinksDB; metabolite activation; score 775
2. RARA (Retinoic acid receptor alpha): listed by MEBOCOST; metabolite nuclear receptor
3. RARB (Retinoic acid receptor beta): listed by MEBOCOST; metabolite nuclear receptor
4. RARG (Retinoic acid receptor gamma): listed by MEBOCOST; metabolite nuclear receptor

Ligand: beta-Carotene